Cell cycle map: CDC25 module
Atlas of Cancer Signalling Network. Organism: Homo sapiens.

CDC25 module WEE1 locates in the nucleus where it phosphorylates and inactivates different forms of CycB1/CDC2 (PMID:8348613). CDC25C can be found in the cytoplasm and in the nucleus and activates the complex (PMID:10373560; PMID:9001210; PMID:12814430). CDC25C responds to DNA damage via the phosphorylation by CHEK1 and CHEK2 (PMID:12478465). The phosphorylated CDC25C is then exported to the cytoplasm preventing the activation of nuclear CycB1/CDC2 (PMID:12814430). CDC25C activity is low during interphase and high during mitosis whereas WEE1 activity has an opposite behaviour.

Reactions and influences:
- CDC25C [Cytosol] => CDC25C [nucleus] (transport; Nuclear translocation during the G2 to M transition. Translocation via the proteins of the 14-3-3 group.; PMID 8348613, 12814430, 9836640, 9889122, 11063929)
- CDC2/cyclin B1 (cyclin B1:CDC2 {phosphorylated at Tyr15, phosphorylated at Thr14}) [Cytosol] => cyclin B1*/CDC2 (CDC2 {phosphorylated at Thr14}:cyclin B1) [Cytosol] (catalysed by CDC25C [Cytosol]; Dephosphorylation of CDC2 induces its activation.; PMID 10373560, 8348613, 12814430)
- cyclin B1*/CDC2 (CDC2 {phosphorylated at Thr14}:cyclin B1) [Cytosol] => CDC2/cyclin B1 (cyclin B1:CDC2) [Cytosol] (catalysed by CDC25C [Cytosol]; Dephosphorylation of CDC2 induces its activation.; PMID 10373560, 8348613, 12814430)
- cyclin B1*/CDC2 (CDC2 {phosphorylated at Tyr15}:cyclin B1) [Cytosol] => CDC2/cyclin B1 (cyclin B1:CDC2) [Cytosol] (catalysed by CDC25C [Cytosol]; Dephosphorylation of CDC2 induces its activation.; PMID 10373560, 8348613, 12814430, 10827953, 8440392, 15456846, 12524548, 8119945, 8428594, 15107615, 12411508)
- CDC2/cyclin B1 (cyclin B1:CDC2 {phosphorylated at Tyr15, phosphorylated at Thr14}) [Cytosol] => cyclin B1*/CDC2 (CDC2 {phosphorylated at Tyr15}:cyclin B1) [Cytosol] (catalysed by CDC25C [Cytosol]; Dephosphorylation of CDC2 induces its activation.; PMID 10373560, 8348613, 12814430)
- CDC25C [nucleus] => CDC25C {phosphorylated} [nucleus] (catalysed by cyclin B1*/CDC2 (cyclin B1:CDC2 {phosphorylated at Thr161}) [nucleus]; Inactivated by phosphorylation by CHEK1 and CHEK2 Phosphorylation by CyclinB-CDC2; PMID 12478465, 12814430, 11313986)
- cyclin B1*/CDC2 (CDC2 {phosphorylated at Tyr15, phosphorylated at Thr14}:cyclin B1) [nucleus] => cyclin B1*/CDC2 (cyclin B1:CDC2 {phosphorylated at Thr14}) [nucleus] (catalysed by CDC25C {phosphorylated} [nucleus]; dephosphorylation of CDC2 induce its activation; PMID 10373560, 8348613, 12814430)
- cyclin B1*/CDC2 (cyclin B1:CDC2 {phosphorylated at Thr14}) [nucleus] => CDC2/cyclin B1 (CDC2:cyclin B1) [nucleus] (catalysed by CDC25C {phosphorylated} [nucleus]; dephosphorylation of CDC2 induce its activation; PMID 10373560, 8348613, 12814430)
- cyclin B1*/CDC2 (cyclin B1:CDC2 {phosphorylated at Tyr15}) [nucleus] => CDC2/cyclin B1 (CDC2:cyclin B1) [nucleus] (catalysed by CDC25C {phosphorylated} [nucleus]; Dephosphorylation of CDC2 induces its activation.; PMID 10373560, 8348613, 12814430, 1828290)
- cyclin B1*/CDC2 (CDC2 {phosphorylated at Tyr15, phosphorylated at Thr14}:cyclin B1) [nucleus] => cyclin B1*/CDC2 (cyclin B1:CDC2 {phosphorylated at Tyr15}) [nucleus] (catalysed by CDC25C {phosphorylated} [nucleus]; Dephosphorylation of CDC2 induces its activation.; PMID 10373560, 8348613, 12814430)
- CDC25C {phosphorylated} [nucleus] => CDC25C {phosphorylated at Ser216, phosphorylated} [nucleus] (catalysed by CHEK1 {phosphorylated at S317, phosphorylated at S345} [nucleus], CHEK2 {phosphorylated at Thr68} [nucleus]; Inactivated by phosphorylation by CHEK1 and CHEK2 Phosphorylation by CyclinB-CDC2; PMID 12478465, 12814430, 9278512, 9836640, 9889122, 11313986)
- CDC25C {phosphorylated at Ser216, phosphorylated} [nucleus] => CDC25C {phosphorylated at Ser216, phosphorylated} [Cytosol] (transport; Phosphorylated CDC25 interacts with the 14-3-3 proteins which keep CDC25 outside of the nucleus.; PMID 12814430, 11313932, 11897663)
- WEE1 [nucleus] => WEE1 {phosphorylated} [nucleus] (catalysed by CHEK1 {phosphorylated at S317, phosphorylated at S345} [nucleus], cyclin B1*/CDC2 (cyclin B1:CDC2 {phosphorylated at Thr161}) [nucleus]; phosphorylation and inactivation of Wee1 kinase (yeast) Cyclin B phosphorylates Myt1 in vitro; PMID 8515817, 15070733, 7681363, 9268380)
- CDH1 [nucleus] => CDH1 {phosphorylated} [nucleus] (catalysed by CDK2 {phosphorylated at Thr160}:cyclin A2 [nucleus], cyclin B1*/CDC2 (cyclin B1:CDC2 {phosphorylated at Thr161}) [nucleus]; CycB phosphorylates CDH1; PMID 10548110, 11598127)

Genes: CDK2, CCNA1, CCNA2, CCNB1, CCNB2, CCNB3, CDK1, WEE1, CDC25C, FZR1, CHEK1, CHEK2